MNXR186014: cis,cis-delta19,31-3-oxo-C50:2-[acyl-carrier protein] synthase

Reaction: O-[S-(17Z,29Z-octatetracontadienoylpantetheine)-4'-phosphoryl]-L-serine residue (MNXM11032) + Malonyl-acyl-carrierprotein- (MNXM731940) = O-[S-3-oxo-(19Z,31Z-pentacontadienoylpantetheine)-4'-phosphoryl]-L-serine residue (MNXM11037) + CO2 (MNXM13) + ACP (MNXM740696)
Not balanced or not checked.
Compounds:
- O-[S-(17Z,29Z-octatetracontadienoylpantetheine)-4'-phosphoryl]-L-serine residue (MNXM11032; chebi:87911), C62H115N3O9PS*2, charge -1, SMILES [*]N[C@@H](COP(=O)([O-])OCC(C)(C)[C@@H](O)C(=O)NCCC(=O)NCCSC(=O)CCCCCCCCCCCCCCC/C=C\CCCCCCCCCC/C=C\CCCCCCCCCCCCCCCCCC)C([*])=O
- Malonyl-acyl-carrierprotein- (MNXM731940; seedM:cpd11492)
- O-[S-3-oxo-(19Z,31Z-pentacontadienoylpantetheine)-4'-phosphoryl]-L-serine residue (MNXM11037; chebi:87912), C64H117N3O10PS*2, charge -1, SMILES [*]N[C@@H](COP(=O)([O-])OCC(C)(C)[C@@H](O)C(=O)NCCC(=O)NCCSC(=O)CC(=O)CCCCCCCCCCCCCCC/C=C\CCCCCCCCCC/C=C\CCCCCCCCCCCCCCCCCC)C([*])=O
- CO2 (MNXM13; chebi:16526), CO2, charge 0, SMILES O=C=O
- ACP (MNXM740696; seedM:cpd11493)

The same reaction in each source database:
- ModelSEED rxn44941 (cis,cis-delta19,31-3-oxo-C50:2-[acyl-carrier protein] synthase): Malonyl-acyl-carrierprotein- + a cis,cis-delta17,29-C48:2-[acp] = CO2 + ACP + a cis,cis-delta19,31-3-oxo-C50:2-[acp]
